# C27-Mycolipanoyl-[acp]
KEGG compound C21394
Also called: (2S,4S,6S)-2,4,6-Trimethyltetracosanoyl-[acp]

Properties:
* Formula: C27H53OSR

Reactions:
* Stearoyl-CoA + 3 Methylmalonyl-CoA + 6 NADPH + 6 H+ + Acyl-carrier protein <=> C27-Mycolipanoyl-[acp] + 4 CoA + 3 CO2 + 6 NADP+ + 3 H2O (R11451, EC 2.3.1.252)

Cross-references:
* PubChem: 328082937
